GABRD (gamma-aminobutyric acid (GABA) A receptor, delta)
Signalling relations curated in SPIKE. Organism: Homo sapiens.

Interacts with: UBQLN1 (IP) [PMID 16189514, 16713569]; UBQLN4 (IP) [PMID 16713569]